Organism: Trieres chinensis (Marine centric diatom) (Odontella sinensis)

Member: Acyl carrier protein, gene acpP, UniProt P49517
  Location: Plastid, chloroplast
  Function: Carrier of the growing fatty acid chain in fatty acid biosynthesis.
  Evidence for the pathway: by sequence model

Pathway: fatty acid biosynthesis (lipid metabolism) in Trieres chinensis (Marine centric diatom) (Odontella sinensis).
